MNXR148498: reaction in the MetaNetX namespace

Reaction: CO2 (MNXM13) + Aldoxime (MNXM728809) = 2-Oxoacid oxime (MNXM6071)
Not balanced or not checked.
Compounds:
- CO2 (MNXM13; chebi:16526), CO2, charge 0, SMILES O=C=O
- Aldoxime (MNXM728809; keggC:C02658), CH2NO*, charge 0, SMILES [*]/C=N/O
- 2-Oxoacid oxime (MNXM6071; keggC:C05718), C2H2NO3*, charge 0, SMILES [*]/C(=N\O)C(=O)O
EC numbers: 1.14.13.-

The same reaction in each source database:
- KEGG R04009: Aldoxime + CO2 <=> 2-Oxoacid oxime
